iECDH10B_1368: Murein Biosynthesis
Organism: Escherichia coli str. K-12 substr. DH10B
15 reactions and 10 genes.

- 2 Undecaprenyl-diphospho-N-acetylmuramoyl-(N-acetylglucosamine)-L-ala-D-glu-meso-2,6-diaminopimeloyl-D-ala-D-ala [cytosol] → 2 H+ [cytosol] + Two linked disacharide pentapeptide murein units (uncrosslinked, middle of chain) [periplasm] + 2 Undecaprenyl diphosphate [cytosol]. Murein polymerizing transglycosylase, encoded by (mrcA [ECDH10B_3571] and yceN [ECDH10B_1140]) or (mrcB [ECDH10B_0129] and yceN [ECDH10B_1140]) or (yceN [ECDH10B_1140] and pbpC [ECDH10B_2685]). MetaNetX MNXR143249.
- Two linked disacharide pentapeptide murein units (uncrosslinked, middle of chain) → D-Alanine + Two disacharide linked murein units, pentapeptide crosslinked tetrapeptide (A2pm->D-ala) (middle of chain) in the periplasm. Murein crosslinking transpeptidase 1A:(A2pm->D-ala) (periplasm), encoded by ftsI [ECDH10B_0066] or mrdA [ECDH10B_0596] or mrcB [ECDH10B_0129] or mrcA [ECDH10B_3571]. MetaNetX MNXR101426.
- H2O + Two disacharide linked murein units, pentapeptide crosslinked tetrapeptide (A2pm->D-ala) (middle of chain) → D-Alanine + Two disacharide linked murein units, tetrapeptide corsslinked tetrapeptide (A2pm->D-ala) (middle of chain) in the periplasm. Murein D,D-carboxypeptidase (murein5px4p) (periplasm) (EC 3.4.16.4), encoded by dacA [ECDH10B_0593] or dacB [ECDH10B_3356] or dacC [ECDH10B_0908] or dacD [ECDH10B_2157]. MetaNetX MNXR143206.
- H2O + Two disacharide linked murein units, pentapeptide crosslinked tetrapeptide (A2pm->D-ala) (middle of chain) → D-Alanyl-D-alanine + Two disacharide linked murein units, tripeptide crosslinked tetrapeptide (A2pm->D-ala) (middle of chain) in the periplasm. Murein L,D-carboxypeptidase (murein5px4p) (periplasm) (EC 3.4.17.13), no gene assigned. MetaNetX MNXR143237.
- Two linked disacharide pentapeptide murein units (uncrosslinked, middle of chain) → D-Alanyl-D-alanine + Two disacharide linked murein units, pentapeptide corsslinked tripeptide (A2pm->A2pm) (middle of chain) in the periplasm. Murein crosslinking transpeptidase 1B:(A2pm->A2pm) (periplasm), encoded by mrcB [ECDH10B_0129] or mrcA [ECDH10B_3571]. MetaNetX MNXR143204.
- H2O + Two disacharide linked murein units, pentapeptide corsslinked tripeptide (A2pm->A2pm) (middle of chain) → D-Alanyl-D-alanine + Two disacharide linked murein units, tripeptide crosslinked tripeptide (A2pm->A2pm) (middle of chain) in the periplasm. Murein L,D-carboxypeptidase (murein5px3p) (periplasm) (EC 3.4.17.13), no gene assigned. MetaNetX MNXR143241.
- H2O + Two linked disacharide pentapeptide murein units (uncrosslinked, middle of chain) → D-Alanine + Two linked disacharide pentapeptide and tetrapeptide murein units (uncrosslinked, middle of chain) in the periplasm. Murein D,D-carboxypeptidase (murein5p5p) (periplasm) (EC 3.4.16.4), encoded by dacA [ECDH10B_0593] or dacB [ECDH10B_3356] or dacC [ECDH10B_0908] or dacD [ECDH10B_2157]. MetaNetX MNXR101431.
- H2O + Two linked disacharide pentapeptide and tetrapeptide murein units (uncrosslinked, middle of chain) → D-Alanine + Two linked disacharide tetrapeptide murein units (uncrosslinked, middle of chain) in the periplasm. Murein D,D-carboxypeptidase (murein5p4p) (periplasm) (EC 3.4.16.4), encoded by dacA [ECDH10B_0593] or dacB [ECDH10B_3356] or dacC [ECDH10B_0908] or dacD [ECDH10B_2157]. MetaNetX MNXR143208.
- H2O + Two linked disacharide tetrapeptide murein units (uncrosslinked, middle of chain) → D-Alanine + Two linked disacharide tetrapeptide and tripeptide murein units (uncrosslinked, middle of chain) in the periplasm. Murein L,D-carboxypeptidase (murein4p4p) (periplasm) (EC 3.4.17.13), no gene assigned. MetaNetX MNXR143238.
- H2O + Two linked disacharide tetrapeptide and tripeptide murein units (uncrosslinked, middle of chain) → D-Alanine + Two linked disacharide tripeptide murein units (uncrosslinked, middle of chain) in the periplasm. Murein L,D-carboxypeptidase (murein4p3p) (periplasm) (EC 3.4.17.13), no gene assigned. MetaNetX MNXR143240.
- Two linked disacharide pentapeptide murein units (uncrosslinked, middle of chain) [periplasm] + Undecaprenyl-diphospho-N-acetylmuramoyl-(N-acetylglucosamine)-L-ala-D-glu-meso-2,6-diaminopimeloyl-D-ala-D-ala [cytosol] → H+ [cytosol] + Three linked disacharide pentapeptide murein units (uncrosslinked, middle of chain) [periplasm] + Undecaprenyl diphosphate [cytosol]. Murein polymerizing transglycosylase 2 (three linked units), encoded by (mrcA [ECDH10B_3571] and yceN [ECDH10B_1140]) or (mrcB [ECDH10B_0129] and yceN [ECDH10B_1140]) or (yceN [ECDH10B_1140] and pbpC [ECDH10B_2685]). MetaNetX MNXR143250.
- Three linked disacharide pentapeptide murein units (uncrosslinked, middle of chain) → 2 D-Alanine + Three disacharide linked murein units (pentapeptide crosslinked tetrapeptide (A2pm->D-ala) tetrapeptide corsslinked tetrapeptide (A2pm->D-ala)) (middle of chain) in the periplasm. Murein crosslinking transpeptidase 1A:(A2pm->D-ala) (periplasm), encoded by ftsI [ECDH10B_0066] or mrdA [ECDH10B_0596] or mrcA [ECDH10B_3571] or mrcB [ECDH10B_0129]. MetaNetX MNXR143205.
- H2O + Three disacharide linked murein units (pentapeptide crosslinked tetrapeptide (A2pm->D-ala) tetrapeptide corsslinked tetrapeptide (A2pm->D-ala)) (middle of chain) → D-Alanine + Three disacharide linked murein units (tetrapeptide crosslinked tetrapeptide (A2pm->D-ala) & tetrapeptide corsslinked tetrapeptide (A2pm->D-ala)) (middle of chain) in the periplasm. Murein D,D-carboxypeptidase (murein5px4px4p) (periplasm) (EC 3.4.16.4), encoded by dacA [ECDH10B_0593] or dacB [ECDH10B_3356] or dacC [ECDH10B_0908] or dacD [ECDH10B_2157]. MetaNetX MNXR143207.
- H2O + Two linked disacharide pentapeptide murein units (uncrosslinked, middle of chain) → D-Alanyl-D-alanine + Two linked disacharide pentapeptide and tripeptide murein units (uncrosslinked, middle of chain) in the periplasm. Murein L,D-carboxypeptidase (murein5p5p) (periplasm) (EC 3.4.17.13), no gene assigned. MetaNetX MNXR143239.
- H2O + Two linked disacharide pentapeptide and tripeptide murein units (uncrosslinked, middle of chain) → D-Alanine + Two linked disacharide tetrapeptide and tripeptide murein units (uncrosslinked, middle of chain) in the periplasm. Murein D,D-carboxypeptidase (murein5p3p) (periplasm) (EC 3.4.16.4), encoded by dacA [ECDH10B_0593] or dacB [ECDH10B_3356] or dacC [ECDH10B_0908] or dacD [ECDH10B_2157]. MetaNetX MNXR143209.